disulfide bond formation protein (dsbH, PA5256); also called dsbB

Organism: Pseudomonas aeruginosa PAO1
Location: Cytoplasmic Membrane
General function: oxidation-reduction process, protein folding
Specific function: protein disulfide oxidoreductase activity

Gene Ontology
Component: membrane
Function: protein disulfide oxidoreductase activity
Process: oxidation-reduction process; protein folding